Cyp27a1 (MGI:MGI:88594)
Organism: Mus musculus
Type: Gene Ontology causal activity model

Other statements:
- Cyp27a1 (located in mitochondrial inner membrane) [PMID 12865426]
- Cyp27a1 (located in mitochondrion (part of brain)) [PMID 14651853]
- Cyp27a1 (located in mitochondrion (part of heart)) [PMID 14651853]
- Cyp27a1 (located in mitochondrion (part of liver)) [PMID 14651853]
- Cyp27a1 (located in mitochondrion (part of metanephros)) [PMID 14651853]
- Cyp27a1 (located in mitochondrion) [PMID 18614015]